DLG5
Type: protein
Organism: Homo sapiens
Identifier: Q8TDM6
Protein name: MAGUK scaffold protein DLG5

Targets:
1. DLG5 is a component of Scribble_complex_DLG5-LLGL1_variant (complex). PMID 23397623
2. DLG5 is a component of Scribble_complex_DLG5-LLGL2_variant (complex). PMID 23397623